Possible Homo sapiens genes, matched automatically to the figure's text: FOS, ICAM2, CX3CR1, TICAM2, CYBB, CTSS, TYROBP, MAPK14, FPR1, CSF3R, HMGB1, B2M, MYD88, IFNGR1, MAP2K3, MEFV, PTGDS, PIK3R1, PYCARD, HMGB2, CSF1R, ICAM4, NOX1, ACVR1, MAPK13

Caption: The genes (N = 21) detected by IPA as involved in the neuroimmune pathway were entered into a representation using the GeneMANIA algorithm. The hatched genes are these genes. The solid genes are those added by the algorithm to complete the pathways. Fifty percent of the network structure is associated with coexpression, and 20% is associated with predicted associations
Paper: Effects of repeated alcohol abstinence on within-subject prefrontal cortical gene expression in rhesus macaques. Robert Hitzemann, et al. Adv Drug Alcohol Res. 2024;4(NA). PMC11082748, F5
Pathway figure: Genes (N = 21) detected by IPA as involved in the neuroimmune pathway were entered into a representation using the GeneMANIA algorithm
